Pathway: tRNA-queuosine biosynthesis
Organism: Protochlamydia amoebophila (strain UWE25)

Class: tRNA modification

Member: Queuine tRNA-ribosyltransferase, gene tgt (pc0794), UniProt Q6MD31, EC 2.4.2.29
  7-aminomethyl-7-carbaguanine + guanosine(34) in tRNA = 7-aminomethyl-7-carbaguanosine(34) in tRNA + guanine [RHEA:24104]
  Cofactors: Zn(2+)
  Evidence for the pathway: by sequence model
